Reaction: H2O + Feruloyl-CoA <-> 4-Hydroxy-3-methoxyphenyl-beta-hydroxypropionyl-CoA (SABIO-RK)